L-arginine biosynthesis in Lactobacillus acidophilus (strain ATCC 700396 / NCK56 / N2 / NCFM)

Class: Amino-acid biosynthesis

Sub-pathway: carbamoyl phosphate from bicarbonate
Step 1 of 1: Carbamoyl phosphate synthase large chain, gene carB (LBA1379), UniProt Q5FJC0, EC 6.3.4.16, 6.3.5.5
  hydrogencarbonate + L-glutamine + 2 ATP + H2O = carbamoyl phosphate + L-glutamate + 2 ADP + phosphate + 2 H(+) [RHEA:18633]
  hydrogencarbonate + NH4(+) + 2 ATP = carbamoyl phosphate + 2 ADP + phosphate + 2 H(+) [RHEA:18029]
  Cofactors: Mg(2+), Mn(2+)
  Function: Large subunit of the glutamine-dependent carbamoyl phosphate synthetase (CPSase). CPSase catalyzes the formation of carbamoyl phosphate from the ammonia moiety of glutamine, carbonate, and phosphate donated by ATP, constituting the first step of 2 biosynthetic pathways, one leading to arginine and/or urea and the other to pyrimidine nucleotides. The large subunit (synthetase) binds the substrates ammonia (free or transferred from glutamine from the small subunit), hydrogencarbonate and ATP and carries out an ATP-coupled ligase reaction, activating hydrogencarbonate by forming carboxy phosphate which reacts with ammonia to form carbamoyl phosphate.
  Evidence for the pathway: by sequence model
